# C1b-C2b:*-*:C1c+C6a-C2b+C6a; C1c-C2b:C1b-*:C1b+C6a-C2b+C6a
KEGG reaction class RC01433 (atom-type changes at the reaction centre, the different atoms and the matched atoms)

Substrate-product pairs
* Fumarate / Benzylsuccinate
* Fumarate / 2-Naphtylmethylsuccinic acid

Reactions
* Toluene + Fumarate <=> Benzylsuccinate (R05598)
* 2-Methylnaphthalene + Fumarate <=> 2-Naphtylmethylsuccinic acid (R06903)

Orthologs
* naphthyl-2-methylsuccinate synthase alpha subunit [EC:4.1.99.-] (K01670)
* benzylsuccinate synthase [EC:4.1.99.11] (K07540)
* naphthyl-2-methylsuccinate synthase beta subunit [EC:4.1.99.-] (K15567)
* naphthyl-2-methylsuccinate synthase gamma subunit [EC:4.1.99.-] (K15568)
